RHEA:40507: a 1-hexadecanoyl-2-acyl-sn-glycero-3-phosphocholine + H2O = a 2-acyl-sn-glycero-3-phosphocholine + hexadecanoate + H(+)

Left side:
- a 1-hexadecanoyl-2-acyl-sn-glycero-3-phosphocholine [1-palmitoyl-2-acyl-sn-glycero-3-phosphocholine]: CHEBI:77369; formula C25H49NO8PR, charge 0; SMILES *C(=O)O[C@H](COC(=O)CCCCCCCCCCCCCCC)COP(=O)([O-])OCC[N+](C)(C)C
- H2O [water]: CHEBI:15377; formula H2O, charge 0; SMILES O
Right side:
- a 2-acyl-sn-glycero-3-phosphocholine [2-acyl-sn-glycero-3-phosphocholine]: CHEBI:57875; formula C9H19NO7PR, charge 0; SMILES [1*]C(=O)O[C@H](CO)COP(=O)([O-])OCC[N+](C)(C)C
- hexadecanoate: CHEBI:7896; formula C16H31O2, charge -1; SMILES CCCCCCCCCCCCCCCC(=O)[O-]
- H(+) [hydron]: CHEBI:15378; formula H, charge 1; SMILES [H+]
Reaction SMILES (left to right): *C(=O)O[C@H](COC(=O)CCCCCCCCCCCCCCC)COP(=O)([O-])OCC[N+](C)(C)C.[H]O[H]>>[1*]C(=O)O[C@H](CO)COP(=O)([O-])OCC[N+](C)(C)C.CCCCCCCCCCCCCCCC(=O)[O-].[H+]
Status: approved, chemically balanced.

Literature: PMID:1158882
